Pathway figure: H2A.Z regulation of EBV latency via EBNA1 binding and c-Myc and mTOR pathways
Paper: Histone variant H2A.Z cooperates with EBNA1 to maintain Epstein-Barr virus latent epigenome. Leonardo Josué Castro-Muñoz, et al. mBio. 2025 Aug;16(8). PMC12345143, F9

Caption: Model of H2A.Z regulation of EBV latency through cooperative binding with EBNA1 and control of c-myc and mTOR pathways. Figure images were generated using the bioRender platform (biorender.com)
